A compound

[Properties]
Formula: C18H34O5
Exact mass: 330.2406
Mol weight: 330.46

[Pathways]
Linoleic acid metabolism (map00591)

[Classification]
Lipids > FA  Fatty acyls > FA02 Octadecanoids > FA0200 Other Octadecanoids

Name of this compound: 9,10,13-TriHOME
KEGG compound C14835
Also called: 9,10,13-Trihydroxyoctadec-11-enoic acid; (11E)-9,10,13-Trihydroxyoctadec-11-enoic acid

[Cross-references]
PubChem: 17395833
LIPIDMAPS: LMFA02000168
NIKKAJI: J1.435.253H
